Signaling by FGFR4

Organism: Homo sapiens
Source: Reactome R-HSA-5654743; GO: fibroblast growth factor receptor signaling pathway (GO:0008543)

The 22 members of the fibroblast growth factor (FGF) family of growth factors mediate their cellular responses by binding to and activating the different isoforms encoded by the four receptor tyrosine kinases (RTKs) designated FGFR1, FGFR2, FGFR3 and FGFR4. These receptors are key regulators of several developmental processes in which cell fate and differentiation to various tissue lineages are determined. Unlike other growth factors, FGFs act in concert with heparin or heparan sulfate proteoglycan (HSPG) to activate FGFRs and to induce the pleiotropic responses that lead to the variety of cellular responses induced by this large family of growth factors. An alternative, FGF-independent, source of FGFR activation originates from the interaction with cell adhesion molecules, typically in the context of interactions on neural cell membranes and is crucial for neuronal survival and development.
Upon ligand binding, receptor dimers are formed and their intrinsic tyrosine kinase is activated causing phosphorylation of multiple tyrosine residues on the receptors. These then serve as docking sites for the recruitment of SH2 (src homology-2) or PTB (phosphotyrosine binding) domains of adaptors, docking proteins or signaling enzymes. Signaling complexes are assembled and recruited to the active receptors resulting in a cascade of phosphorylation events.
This leads to stimulation of intracellular signaling pathways that control cell proliferation, cell differentiation, cell migration, cell survival and cell shape, depending on the cell type or stage of maturation.
Evidence (PubMed): 15863030, 7917292, 19247306, 20602996, 12080084, 15863038, 16597617, 15567848

Part of: Signaling by FGFR
Contains the pathways:
- Downstream signaling of activated FGFR4
- FGFR4 ligand binding and activation
- Negative regulation of FGFR4 signaling

Participating genes (sub-pathways included) (41): BRAF, CBL, FGF1, FGF16, FGF17, FGF18, FGF19, FGF2, FGF20, FGF23, FGF4, FGF6, FGF8, FGF9, FGFR4, FRS2, FRS3, GAB1, GRB2, HRAS, KLB, KRAS, MAPK1, MAPK3, MKNK1, NRAS, PIK3CA, PIK3R1, PLCG1, PPP2CA, PPP2CB, PPP2R1A, PTPN11, RPS27A, SHC1, SOS1, SPRY2, SRC, UBA52, UBB, UBC